Traf1: innate immunity interactions
Curated in InnateDB. Organism: Mus musculus.

- Casp2 physically interacts with Traf1 (physical interaction). anti tag coimmunoprecipitation, kidney cell line, PMID 15590671
- Complex of 4 interactors (physical association). anti bait coimmunoprecipitation, B cell, B-lymphoma cell line, PMID 20614026
- Phosphorylation of Traf1 by PKN1 (phosphorylation reaction; PKN1 as enzyme, Traf1 as enzyme target). in-gel kinase assay, PMID 18429822
- TNFRSF4 physically interacts with Traf1 (physical interaction). gst pull down, kidney cell line, PMID 9488716
- Traf1 interacts with BIRC2 (physical association). anti tag coimmunoprecipitation, kidney cell line, PMID 8548810; affinity chromatography technology, PMID 8548810
- Traf1 interacts with Trafd1 (physical association). two hybrid, PMID 15102471; anti tag coimmunoprecipitation, epithelial cell, kidney cell line, PMID 18849341
- Traf1 physically interacts with TNFRSF8 (physical interaction). gst pull down, PMID 8790394; pull down, PMID 8627180; two hybrid, PMID 8627180
- Traf1 physically interacts with Tank (physical interaction). anti tag coimmunoprecipitation, kidney cell line, PMID 8608943
- Traf2 physically interacts with Traf1 (physical interaction). coimmunoprecipitation, T cell, hybridoma cell line, PMID 11181075